Pathway figure: Transcription factor restricted functional interactions with ERA in osteoblasts
Paper: β-Catenin independent cross-control between the estradiol and Wnt pathways in osteoblasts. Thomas L. McCarthy, et al. Gene. ;479(1-2):16-28. PMC3094493, F10
Text mining of the figure suggests these Homo sapiens genes: WNT11, WNT5A, WNT10B, WNT8A, WNT7A, WNT6, WNT3, WNT7B, RUNX2, TCF7L2, WNT5B, WNT2, EBP, ESR1, WNT3A, WNT1, WNT4, WNT9B, WNT10A, WNT9A, WNT2B, WNT16, WNT8B

Caption: Transcription factor restricted functional interactions with ERα in osteoblasts. A model based on results from these studies proposes that, in differentiating osteoblasts, 17βE activated ERα enhances gene expression through TCF response elements (TCF RE), and Wnt pathway induction enhances the transcriptional effect of 17βE activated ERα through ERE response elements in a β-catenin independent way through a functional complex formation between ERα and TCF-4 (right half of figure). These co-stimulatory events contrast with earlier studies revealing that an interaction between ERα and Runx2 that enhances Runx2 dependent gene expression through Runx response elements (Runx RE) and suppresses ERα dependent gene expression through ERE (McCarthy, 2003); and between ERα and C/EBP that co-suppresses gene expression by ERα through ERE and C/EBP through C/EBP response elements (C/EBP RE) () (left half of figure). Perhaps imposed on this, but not detailed in this figure, and the physical and functional interactions between TCF-4 and Runx2 (), and between Runx2 and C/EBP (), and the interactions between these factors by the osteoblast growth factor TGF-β and/or IGF-I pathways (; ; ; ). The importance of changes in specific downstream genes regulated by the individual or combined effects of ERα and TCF activation and the mechanisms by which they occur, now just initiated here (Figs. ,), await further studies.
